Protein-protein interaction analysis of HOXA13-related genes in the first four Kyoto Encyclopedia of Genes and Genomes pathways
The expression of HOXA13 in lung adenocarcinoma and its clinical significance: A study based on The Cancer Genome Atlas, Oncomine and reverse transcription-quantitative polymerase chain reaction. Yun Deng, et al. Oncol Lett. 2018 Jun;15(6):8556-8572. PMC5950532, F6

Protein-protein interaction analysis of HOXA13-related genes in the first four Kyoto Encyclopedia of Genes and Genomes pathways. Each node represents a different gene. Each line represents a connection between two different genes: (A) Proteoglycans in cancer (P=0.00140); (B) Pathways in cancer (P=0.00205); (C) Peroxisome P=0.00209); and (D) cAMP signaling pathway (P=0.00334).

Candidate Homo sapiens genes, from OCR of the figure and alias matching: CAMK2D, LUM, PDCD4, CAMK2G, FZD1, TWIST2, EGFR, GNA11, ROCK2, CD44, GNG12, KITLG, ARHGEF12, PPARG, RALB, PRKCA, HOXD10, PTEN, MECOM, PLD1, PEX2, PEX13, PPARA, GSTK1, PEX11A, EHHADH, CAT, SCP2, ABCC4, GNAL, PEX11B, CREB3L1
